Curated chemical-gene interactions, Comparative Toxicogenomics Database
Organism: Rattus norvegicus

The compound affects the methylation of gene:
- Actn1, Apc2, Arpc1a, Arrb2, Axin2, Bmp6, Bmp7, Cacna1a, Cacna1g, Cacna1i, Cacna2d1, Cacna2d2, Crb1, Csf2ra, Csnk1e, Dapk3, Dlg4, Ezr, Fgf12, Fgf14, Fgfr2, Fgfr4, Fzd9, Gdf6, Gli1, Gnb2, Gng7, Hgf, Hnf1a, Itgb3, Jak3, Lamc1, Limk2, Llgl1, Map2k1, Map2k6, Mapt, Mecom, Myc, Nckap1l, Ntrk2, Pax8, Pip5k1c, Pou5f1, Ppard, Ppp1cc, Prkaca, Ptch1, Rasgrp1, Scin, Src, Tbx3, Tcf7l1, Tgfb3, Tgfbr2, Tpm3, Traf3, Vegfb, Wasf2, Wnt11, Wnt7b (PMID 30521419)

The compound affects the expression of mRNA:
- Bcl2l11, Bnip3, Dcn, Deptor, Foxo3, Gabarapl1, Irs2, Itgb4, Map1lc3a, Pink1, Prkcq, Prkn, Rragd, Sesn1, Srpx, Trafd1 (PMID 38182033)

The compound results in decreased expression of mRNA:
- Cdkn2a, Kras, Mapk14, Tp53 (PMID 32553926)
- Il10, Il1b, Il6, Tnf (PMID 30793820)
- Npy, Pomc (PMID 31941059)

The compound results in increased expression of protein:
- Ins1, Pdx1 (PMID 32553926)
- Bdnf (PMID 19939866)
- Pvalb (PMID 31202911)
- Tnf (PMID 37927177)

The compound results in decreased expression of protein:
- Egr1, Fos (PMID 28344069)
- Adrb1 (PMID 33338514)
- Cnr1 (PMID 30496751)

The compound affects the expression of protein:
- Bnip3 (PMID 38182033)

The compound results in decreased methylation of gene:
- Drd2 (PMID 33285233)

The compound analog results in increased expression of protein:
- Hif1a (PMID 30382123)

The compound analog results in increased secretion of protein:
- Ins1 (PMID 30382123)

The compound results in increased expression of mRNA:
- Pparg (PMID 19285060)

The compound results in increased activity of protein:
- Trpv3 (PMID 21726418)

Interactions in context:
- the compound inhibits the reaction [Norepinephrine results in increased activity of AANAT protein] (PMID 16805813)
- the compound inhibits the reaction [Ketamine results in decreased expression of AIF1 mRNA] (PMID 31823199)
- the compound inhibits the reaction [Hydrogen Peroxide results in decreased expression of BCL2 protein] (PMID 27430346)
- the compound inhibits the reaction [Ketamine results in decreased expression of C1QC mRNA] (PMID 31823199)
- the compound inhibits the reaction [Methotrexate results in increased expression of CASP12 mRNA] (PMID 37927177)
- the compound inhibits the reaction [Hydrogen Peroxide results in increased expression of CASP3 mRNA] (PMID 27430346)
- the compound inhibits the reaction [Methotrexate results in increased expression of CASP9 mRNA] (PMID 37927177)
- the compound inhibits the reaction [Heroin results in increased expression of CNR1 mRNA] (PMID 19940171)
- the compound inhibits the reaction [Heroin results in increased expression of CNR1 protein] (PMID 19940171)
- the compound inhibits the reaction [Methylazoxymethanol Acetate results in decreased methylation of CNR1 promoter] (PMID 30496751)
- the compound inhibits the reaction [Methylazoxymethanol Acetate results in increased expression of CNR1 mRNA] (PMID 30496751)
- the compound inhibits the reaction [Methylazoxymethanol Acetate results in increased expression of CNR1 protein] (PMID 30496751)
- the compound inhibits the reaction [Poly I-C inhibits the reaction [Rimonabant binds to CNR1 protein]] (PMID 31202911)
- the compound inhibits the reaction [Methotrexate results in increased expression of CYCS mRNA] (PMID 37927177)
- the compound inhibits the reaction [Ketamine results in decreased expression of CYTH4 mRNA] (PMID 31823199)
- the compound inhibits the reaction [Methotrexate results in increased expression of DDIT3 mRNA] (PMID 37927177)
- the compound inhibits the reaction [Dronabinol results in decreased methylation of DRD2 gene] (PMID 33285233)
- the compound inhibits the reaction [Dronabinol results in increased expression of DRD2 mRNA] (PMID 33285233)
- the compound inhibits the reaction [Methylazoxymethanol Acetate results in increased expression of DRD3 mRNA] (PMID 32360362)
- the compound inhibits the reaction [3-nitropropionic acid results in decreased expression of ENO2 mRNA] (PMID 17672854)
- the compound inhibits the reaction [Iron Carbonyl Compounds results in decreased expression of FTMT protein] (PMID 29374603)
- the compound inhibits the reaction [Poly I-C results in decreased expression of GAD1 protein] (PMID 31202911)
- the compound inhibits the reaction [Ketamine results in decreased expression of GPR84 mRNA] (PMID 31823199)
- the compound inhibits the reaction [Heroin results in decreased expression of GRM5 mRNA] (PMID 19940171)
- the compound inhibits the reaction [Heroin results in decreased expression of GRM5 protein] (PMID 19940171)
- the compound inhibits the reaction [Hydrogen Peroxide results in increased expression of IL1B protein] (PMID 27430346)
- the compound inhibits the reaction [Lipopolysaccharides results in increased expression of IL1B protein] (PMID 21492165)
- the compound inhibits the reaction [Hydrogen Peroxide results in increased expression of IL6 protein] (PMID 27430346)
- the compound inhibits the reaction [Lipopolysaccharides results in increased expression of IL6 protein] (PMID 21492165)
- the compound promotes the reaction [Glucose results in increased secretion of INS1 protein] (PMID 32553926)
- [the compound co-treated with Methotrexate] results in increased expression of MTOR protein (PMID 37927177)
- the compound inhibits the reaction [Ketamine results in decreased expression of NCKAP1L mRNA] (PMID 31823199)
- the compound inhibits the reaction [Hydrogen Peroxide results in increased expression of NOS2 protein] (PMID 27430346)
- the compound inhibits the reaction [naltrindole binds to and results in decreased activity of OPRD1 protein] (PMID 16489449)
- the compound promotes the reaction [Naloxone inhibits the reaction [Enkephalin, Ala(2)-MePhe(4)-Gly(5)- binds to and results in increased activity of OPRM1 protein]] (PMID 16489449)
- the compound inhibits the reaction [3-nitropropionic acid results in decreased expression of PENK mRNA] (PMID 17672854)
- the compound inhibits the reaction [Hydrogen Peroxide results in increased expression of PTGS2 mRNA] (PMID 27430346)
- [Poly I-C co-treated with the compound] results in increased expression of PVALB protein (PMID 31326506)
- the compound inhibits the reaction [3-nitropropionic acid results in decreased expression of SOD1 mRNA] (PMID 17672854)
- the compound inhibits the reaction [3-nitropropionic acid results in decreased expression of SOD2 mRNA] (PMID 17672854)
- the compound inhibits the reaction [3-nitropropionic acid results in decreased expression of TAC1 mRNA] (PMID 17672854)
- [the compound co-treated with Methotrexate] results in increased expression of TNF protein (PMID 37927177)
- the compound inhibits the reaction [Lipopolysaccharides results in increased expression of TNF protein] (PMID 21492165)
- the compound binds to and results in increased activity of TRPA1 protein (PMID 18550765)
- the compound analog binds to and results in increased activity of TRPV2 protein (PMID 18550765)
- the compound binds to and results in increased activity of TRPV2 protein (PMID 18550765)

Effects on cell and tissue processes:
- the compound inhibits the reaction [Hydrogen Peroxide results in increased apoptotic process], in Nucleus Pulposus, Cells, Cultured (PMID 27430346)
- [the compound co-treated with Dronabinol] affects arachidonic acid metabolic process, in Brain (PMID 33285233)
- [[the compound co-treated with Dronabinol] affects arachidonic acid metabolic process] which results in decreased abundance of glyceryl 2-arachidonate, in Brain (PMID 33285233)
- the compound affects ATP biosynthetic process, in Muscle, Skeletal, Mitochondria, Muscle (PMID 38182033)
- the compound results in decreased beta-galactosidase activity, in Pancreas, Islets of Langerhans, Cells, Cultured (PMID 32553926)
- [the compound co-treated with Methylazoxymethanol Acetate] results in decreased blood circulation, in Somatosensory Cortex (PMID 32360362)
- the compound inhibits the reaction [Methylazoxymethanol Acetate results in increased blood circulation], in Circle of Willis (PMID 32360362)
- the compound inhibits the reaction [Iron Carbonyl Compounds results in decreased C-5 methylation of cytosine], in Hippocampus, Mitochondria (PMID 29374603)
- the compound inhibits the reaction [[Iron Carbonyl Compounds results in decreased C-5 methylation of cytosine] which results in decreased abundance of 5-hydroxymethyl-2'-deoxycytidine], in Hippocampus, Mitochondria (PMID 29374603)
- the compound inhibits the reaction [Paclitaxel results in increased cell death], in Embryo, Mammalian, Ganglia, Spinal, Cells, Cultured (PMID 31077084)
- CGP 37157 inhibits the reaction [the compound inhibits the reaction [Paclitaxel results in increased cell death]], in Embryo, Mammalian, Ganglia, Spinal, Cells, Cultured (PMID 31077084)
- SLC8B1 protein affects the reaction [the compound inhibits the reaction [Paclitaxel results in increased cell death]], in Embryo, Mammalian, Ganglia, Spinal, Cells, Cultured (PMID 31077084)
- the compound inhibits the reaction [Hydrogen Peroxide results in decreased cellular metabolic process], in Nucleus Pulposus, Cells, Cultured (PMID 27430346)
- the compound inhibits the reaction [Hydrogen Peroxide results in decreased cellular metabolic process], in Hypothalamus, Cell Line (PMID 31941059)
- the compound results in decreased cellular metabolic process, in Neuroglia, Cell Line, Tumor (PMID 39828184)
- the compound results in increased cellular metabolic process, in Pancreas, Islets of Langerhans, Cells, Cultured (PMID 32553926)
- the compound results in increased cellular metabolic process, in Embryo, Mammalian, Cerebral Cortex, Neurons, Cells, Cultured (PMID 31104297)
- the compound affects cognition (PMID 30538288)
- the compound affects the reaction [Dizocilpine Maleate affects cognition] (PMID 30538288)
- the compound inhibits the reaction [Ketamine results in decreased cognition] (PMID 31823199)
- Dronabinol affects the reaction [the compound affects cognition] (PMID 30538288)
- robalzotan affects the reaction [the compound affects cognition] (PMID 30538288)
- the compound inhibits the reaction [Methotrexate results in increased detection of oxidative stress], in Brain (PMID 37927177)
- the compound results in decreased detection of oxidative stress, in Plasma (PMID 36796712)
- the compound results in decreased detection of oxidative stress, in Liver (PMID 36796712)
- [the compound results in decreased detection of oxidative stress] which results in decreased abundance of Malondialdehyde, in Plasma (PMID 36796712)
- [the compound results in decreased detection of oxidative stress] which results in decreased abundance of Malondialdehyde, in Liver (PMID 36796712)
- [the compound results in decreased detection of oxidative stress] which results in increased abundance of 6-hydroxy-2,5,7,8-tetramethylchroman-2-carboxylic acid, in Plasma (PMID 36796712)
- the compound affects DNA methylation on cytosine within a CG sequence, in Semen, Spermatozoa (PMID 30521419)
- the compound results in decreased dopamine metabolic process, in Prefrontal Cortex (PMID 28344069)
- the compound affects dopamine secretion, in Hypothalamus, Cell Line (PMID 31941059)
- [the compound affects dopamine secretion] which results in decreased abundance of Dopamine, in Hypothalamus, Cell Line (PMID 31941059)
- the compound inhibits the reaction [Dronabinol results in decreased exploration behavior] (PMID 30538288)
- the compound results in increased fatty acid derivative metabolic process, in Prefrontal Cortex (PMID 30496751)
- [the compound results in increased fatty acid derivative metabolic process] which results in increased abundance of anandamide, in Prefrontal Cortex (PMID 30496751)
- [Methylazoxymethanol Acetate co-treated with the compound] results in increased fatty acid derivative metabolic process, in Prefrontal Cortex (PMID 30496751)
- [[Methylazoxymethanol Acetate co-treated with the compound] results in increased fatty acid derivative metabolic process] which results in decreased abundance of glyceryl 2-arachidonate, in Prefrontal Cortex (PMID 30496751)
- the compound inhibits the reaction [Ethanol results in increased inter-male aggressive behavior] (PMID 34662589)
- [[Dietary Fats results in increased transepithelial transport] which results in increased intestinal absorption] which results in increased uptake of the compound, in Intestines (PMID 27648135)
- the compound affects kynurenine metabolic process, in Hypothalamus, Cell Line (PMID 31941059)
- [the compound affects kynurenine metabolic process] which results in decreased secretion of 3-hydroxykynurenine, in Hypothalamus, Cell Line (PMID 31941059)
- the compound inhibits the reaction [Methylazoxymethanol Acetate results in decreased learning or memory] (PMID 30496751)
- the compound inhibits the reaction [[Norepinephrine results in increased melatonin biosynthetic process] which results in increased abundance of Melatonin], in Pineal Gland (PMID 16805813)
- the compound inhibits the reaction [Dizocilpine Maleate results in decreased memory] (PMID 16406104)
- the compound inhibits the reaction [Dronabinol results in decreased memory] (PMID 33285233)
- the compound inhibits the reaction [Scopolamine results in decreased memory] (PMID 16406104)
- the compound results in decreased memory (PMID 28344069)
- the compound inhibits the reaction [Iron Carbonyl Compounds results in increased mitochondrial DNA catabolic process], in Hippocampus (PMID 29374603)
- the compound promotes the reaction [Carbachol results in increased negative regulation of cardiac muscle contraction], in Heart Ventricles (PMID 33338514)
- the compound inhibits the reaction [Streptozocin results in increased negative regulation of insulin secretion], in Blood (PMID 31499052)
- the compound results in increased negative regulation of response to wounding, in Spinal Cord (PMID 28479140)
- [the compound results in increased negative regulation of response to wounding] which results in decreased expression of ACP5 mRNA, in Femur (PMID 28479140)
- [the compound results in increased negative regulation of response to wounding] which results in decreased expression of TNFSF11 mRNA, in Femur (PMID 28479140)
- [the compound results in increased negative regulation of response to wounding] which results in decreased secretion of collagen type I trimeric cross-linked peptide, in Serum (PMID 28479140)
- [the compound results in increased negative regulation of response to wounding] which results in increased expression of ALPL mRNA, in Femur (PMID 28479140)
- [the compound results in increased negative regulation of response to wounding] which results in increased expression of CTNNB1 mRNA, in Femur (PMID 28479140)
- [the compound results in increased negative regulation of response to wounding] which results in increased expression of LRP5 mRNA, in Femur (PMID 28479140)
- [the compound results in increased negative regulation of response to wounding] which results in increased expression of TNFRSF11B mRNA, in Femur (PMID 28479140)
- [the compound results in increased negative regulation of response to wounding] which results in increased expression of WNT3A mRNA, in Femur (PMID 28479140)
- [the compound results in increased negative regulation of response to wounding] which results in increased positive regulation of bone mineralization, in Tibia (PMID 28479140)
- [the compound results in increased negative regulation of response to wounding] which results in increased positive regulation of bone mineralization, in Femur (PMID 28479140)
- [the compound results in increased negative regulation of response to wounding] which results in increased positive regulation of bone trabecula formation, in Tibia, Cancellous Bone (PMID 28479140)
- [the compound results in increased negative regulation of response to wounding] which results in increased secretion of BGLAP protein, in Serum (PMID 28479140)
- the compound inhibits the reaction [Iron Carbonyl Compounds results in increased negative regulation of succinate dehydrogenase activity], in Hippocampus (PMID 29374603)
- the compound affects norepinephrine metabolic process, in Hippocampus (PMID 31941059)
- [the compound affects norepinephrine metabolic process] which results in decreased abundance of Norepinephrine, in Hippocampus (PMID 31941059)
- the compound promotes the reaction [Isoproterenol results in increased positive regulation of cardiac muscle contraction], in Heart Ventricles (PMID 33338514)
- the compound promotes the reaction [Isoproterenol results in increased positive regulation of heart rate], in Heart Ventricles (PMID 33338514)
- the compound inhibits the reaction [[Desoxycorticosterone co-treated with Sodium Chloride] inhibits the reaction [3-(2-hydroxy-4-(1,1-dimethylheptyl)phenyl)-4-(3-hydroxypropyl)cyclohexanol results in increased positive regulation of relaxation of cardiac muscle]], in Heart Ventricles (PMID 33338514)
- the compound inhibits the reaction [[Desoxycorticosterone co-treated with Sodium Chloride] results in increased positive regulation of unidimensional cell growth], in Heart Ventricles, Myocytes, Cardiac (PMID 33338514)
- the compound results in increased positive regulation of unidimensional cell growth, in Heart Ventricles, Myocytes, Cardiac (PMID 33338514)
- the compound inhibits the reaction [Carbachol results in increased positive regulation of vasoconstriction], in Heart, Coronary Vessels (PMID 33338514)
- the compound inhibits the reaction [Streptozocin results in increased post-translational protein modification], in Blood (PMID 31499052)
- the compound inhibits the reaction [[Streptozocin results in increased post-translational protein modification] which results in increased abundance of Fructosamine], in Blood (PMID 31499052)
- the compound results in decreased protein oxidation, in Plasma (PMID 36796712)
- the compound affects reactive oxygen species metabolic process, in Pancreas, Islets of Langerhans, Cells, Cultured (PMID 32553926)
- [the compound affects reactive oxygen species metabolic process] which results in decreased abundance of Reactive Oxygen Species, in Pancreas, Islets of Langerhans, Cells, Cultured (PMID 32553926)
- the compound affects regulation of mitochondrial membrane potential, in Muscle, Skeletal, Mitochondria, Muscle (PMID 38182033)
- the compound affects regulation of translation involved in cellular response to UV, in Skin (PMID 34667212)
- the compound affects response to activity, in Muscle, Skeletal (PMID 38182033)
- the compound inhibits the reaction [Dronabinol results in decreased response to environmental enrichment] (PMID 33285233)
- the compound inhibits the reaction [Ketamine results in decreased response to environmental enrichment] (PMID 31823199)
- the compound affects serotonin metabolic process, in Hippocampus (PMID 31941059, 37927177)
- the compound affects serotonin metabolic process, in Cerebral Cortex (PMID 37927177)
- the compound affects serotonin metabolic process, in Cerebellum (PMID 37927177)
- [the compound affects serotonin metabolic process] which results in increased abundance of Serotonin, in Hippocampus (PMID 31941059, 37927177)
- [the compound affects serotonin metabolic process] which results in increased abundance of Serotonin, in Cerebral Cortex (PMID 37927177)
- [the compound affects serotonin metabolic process] which results in increased abundance of Serotonin, in Cerebellum (PMID 37927177)
- [Methotrexate co-treated with the compound] affects serotonin metabolic process, in Cerebral Cortex (PMID 37927177)
- [Methotrexate co-treated with the compound] affects serotonin metabolic process, in Hippocampus (PMID 37927177)
- [Methotrexate co-treated with the compound] affects serotonin metabolic process, in Cerebellum (PMID 37927177)
- [[Methotrexate co-treated with the compound] affects serotonin metabolic process] which results in increased abundance of Serotonin, in Cerebral Cortex (PMID 37927177)
- [[Methotrexate co-treated with the compound] affects serotonin metabolic process] which results in increased abundance of Serotonin, in Hippocampus (PMID 37927177)
- [[Methotrexate co-treated with the compound] affects serotonin metabolic process] which results in increased abundance of Serotonin, in Cerebellum (PMID 37927177)
- the compound affects social behavior (PMID 31326506)
- the compound inhibits the reaction [Dronabinol results in decreased social behavior] (PMID 33285233)
- the compound inhibits the reaction [Methylazoxymethanol Acetate results in decreased social behavior] (PMID 30496751)
- the compound inhibits the reaction [4-(3-3,4-p-menthadien-(1,8)-yl)olivetol results in increased vasodilation], in Mesenteric Arteries (PMID 10570211)
- the compound inhibits the reaction [anandamide results in increased vasodilation], in Mesenteric Arteries (PMID 10570211)

Compound: Cannabidiol (MeSH D002185)
